One subsystem of iEC1368_DH5a, a genome-scale metabolic model of Escherichia coli DH5[alpha]: 1 reaction and 3 genes.
The model file names no subsystems; reactions are grouped by the subsystem or pathway that their identifiers have in BiGG, VMH, KEGG or MetaCyc, so a group may be only a fragment of its pathway.

1. Flavodoxin reductase (NADPH)
   2 Flavodoxin semi oxidized + Nicotinamide adenine dinucleotide phosphate - reduced → 2 Flavodoxin reduced + H+ + Nicotinamide adenine dinucleotide phosphate  (cytosol)
   Genes: (FldA and Fpr) or (FldB and Fpr)
   MetaNetX MNXR99599

Subsystem: Iron uptake and metabolism